# ryhB

Organism: Escherichia coli K-12 MG1655
Source: sRNATarBase 3

Activated targets (2):
- shiA, shikimate:H(+) symporter: mRNA target, target positions -77..-27; sRNA positions 19..75
- cirA, Fe-catecholate outer membrane transporter CirA: mRNA target, target positions -58..-41; sRNA positions 41..57

Repressed targets (16):
- iscS, cysteine desulfurase IscS: mRNA target, target positions -26..-1; sRNA positions 43..68
- fur, DNA-binding transcriptional dual regulator Fur: mRNA target, target positions -96..-47; sRNA positions 38..76
- sdhD, succinate:quinone oxidoreductase, membrane protein SdhD: mRNA target, target positions -42..-3; sRNA positions 9..50
- sodB, superoxide dismutase (Fe): mRNA target, target positions -17..9, -12..5; sRNA positions 34..64, 38..56
- acnA, aconitate hydratase 1: mRNA target
- fumA, fumarase A: mRNA target
- bfr, bacterioferritin: mRNA target
- ftnA, ferritin iron storage protein: mRNA target
- cysE, serine acetyltransferase: mRNA target, target positions 116..128
- nirB, nitrite reductase (NADH) large subunit: mRNA target, target positions -9..12; sRNA positions 38..57
- marA, DNA-binding transcriptional dual regulator MarA: mRNA target, target positions -11..5; sRNA positions 38..57
- nagZ, beta-N-acetylglucosaminidase: mRNA target
- sdhA, succinate:quinone oxidoreductase, FAD binding protein: mRNA target
- erpA, iron-sulfur cluster insertion protein ErpA: mRNA target, target positions -12..14; sRNA positions 36..60
- sdhC, succinate:quinone oxidoreductase, membrane protein SdhC: mRNA target, target positions 205..213; sRNA positions 43..51
- msrB, methionine sulfoxide reductase B: mRNA target, target positions 1..12, 26..38

Regulator gene: ncRNA
